MNXR168545: reaction in the MetaNetX namespace

Reaction: diphosphate + a fatty acyl-AMP = a fatty acid + ATP
Not balanced or not checked.
Compounds:
- diphosphate (MNXM11; chebi:33019), HO7P2, charge -3, SMILES [H]OP(=O)([O-])OP(=O)([O-])[O-]
- a fatty acyl-AMP (MNXM729724; chebi:83622), C11H12N5O8P*, charge -1, SMILES [*]C(=O)OP(=O)([O-])OC[C@H]1O[C@@H](N2C=NC3=C2N=CN=C3N)[C@H](O)[C@@H]1O
- a fatty acid (MNXM1371144; chebi:28868), CO2*, charge -1, SMILES [*]C(=O)[O-]
- ATP (MNXM3; chebi:30616), C10H12N5O13P3, charge -4, SMILES NC1=NC=NC2=C1N=CN2[C@@H]1O[C@H](COP(=O)([O-])OP(=O)([O-])OP(=O)([O-])[O-])[C@@H](O)[C@H]1O

The same reaction in each source database:
- Rhea 44600: a fatty acid + ATP + H(+) = a fatty acyl-AMP + diphosphate
